Ortholog: PqqA peptide cyclase
KEGG ortholog K06139
Symbol: pqqE
EC: 1.21.98.4

Functional classification:
- KEGG Orthology (KO) > Not Included in Pathway or Brite > Unclassified: metabolism > Enzymes with EC numbers
- Enzymes > 1. Oxidoreductases > 1.21  Catalysing the reaction X-H + Y-H = X-Y > 1.21.98  With other, known, physiological acceptors > 1.21.98.4  PqqA peptide cyclase

Genes in model organisms:
- Pseudomonas aeruginosa PAO1: pqqE

Cross-references:
- COG: COG0535

References:
- Meulenberg JJ et al. Nucleotide sequence and structure of the Klebsiella pneumoniae pqq operon. Mol Gen Genet 232:284-94 (1992) PMID:1313537
- Barr I et al. Demonstration That the Radical S-Adenosylmethionine (SAM) Enzyme PqqE Catalyzes de Novo Carbon-Carbon Cross-linking within a Peptide Substrate PqqA in the Presence of the Peptide Chaperone PqqD. J Biol Chem 291:8877-84 (2016) PMID:26961875
